MNXR154616: Oxidation of AM1c to AM1c9 in hepatocytes (alternative mechanism)

Reaction: H(+) (MNXM1) + O2 (MNXM735438) + NADPH (MNXM738702) + cyclosporin A metabolite M18 (MNXM744611) = NADP(+) (MNXM5) + AM1c9 (cyclosporine) (MNXM744610) + H2O (WATER)
Mass and charge balanced.
Compounds:
- H(+) (MNXM1; mnx:PROTON), H, charge 1, SMILES [H+]
- O2 (MNXM735438; chebi:15379), O2, charge 0, SMILES O=O
- NADPH (MNXM738702; chebi:57783), C21H26N7O17P3, charge -4, SMILES NC(=O)C1=CN([C@@H]2O[C@H](COP(=O)([O-])OP(=O)([O-])OC[C@H]3O[C@@H](N4C=NC5=C4N=CN=C5N)[C@H](OP(=O)([O-])[O-])[C@@H]3O)[C@@H](O)[C@H]2O)C=CC1
- cyclosporin A metabolite M18 (MNXM744611; chebi:140175), C62H111N11O13, charge 0, SMILES CC[C@@H]1NC(=O)[C@H]([C@@H]2OC(CCO)C[C@H]2C)N(C)C(=O)[C@H](C(C)C)N(C)C(=O)[C@H](CC(C)C)N(C)C(=O)[C@H](CC(C)C)N(C)C(=O)[C@@H](C)NC(=O)[C@H](C)NC(=O)[C@H](CC(C)C)N(C)C(=O)[C@H](C(C)C)NC(=O)[C@H](CC(C)C)N(C)C(=O)CN(C)C1=O
- NADP(+) (MNXM5; chebi:58349), C21H25N7O17P3, charge -3, SMILES NC(=O)C1=CC=C[N+]([C@@H]2O[C@H](COP(=O)([O-])OP(=O)([O-])OC[C@H]3O[C@@H](N4C=NC5=C4N=CN=C5N)[C@H](OP(=O)([O-])[O-])[C@@H]3O)[C@@H](O)[C@H]2O)=C1
- AM1c9 (cyclosporine) (MNXM744610; biggM:am1c9cs), C62H111N11O14, charge 0, SMILES CCC1NC(=O)C(C2OC(CCO)CC2C)N(C)C(=O)C(C(C)C)N(C)C(=O)C(CC(C)C)N(C)C(=O)C(CC(C)CO)N(C)C(=O)C(C)NC(=O)C(C)NC(=O)C(CC(C)C)N(C)C(=O)C(C(C)C)NC(=O)C(CC(C)C)N(C)C(=O)CN(C)C1=O
- H2O (WATER; mnx:WATER), H2O, charge 0, SMILES [H]O[H]

The same reaction in each source database:
- BiGG AM1C9CShr (Oxidation of AM1c to AM1c9 in hepatocytes (alternative mechanism)): H2O H2O + Nicotinamide adenine dinucleotide phosphate + AM1c9 (cyclosporine) = H+ + Nicotinamide adenine dinucleotide phosphate - reduced + O2 O2 + AM1c (cyclosporine)
